MNXR154888: Biomass: RNA

Reaction: 1000 RNA component of biomass (MNXM1092620) + 3116.83 diphosphate (MNXM11) = 694.66 UTP (MNXM1101474) + 863.75 GTP (MNXM1103553) + 863.75 CTP (MNXM1103718) + 694.66 ATP (MNXM3)
Not balanced or not checked.
Compounds:
- RNA component of biomass (MNXM1092620; biggM:bm_rna)
- diphosphate (MNXM11; chebi:33019), HO7P2, charge -3, SMILES [H]OP(=O)([O-])OP(=O)([O-])[O-]
- UTP (MNXM1101474; chebi:46398), C9H11N2O15P3, charge -4, SMILES O=C1C=CN([C@@H]2O[C@H](COP(=O)([O-])OP(=O)([O-])OP(=O)([O-])[O-])[C@@H](O)[C@H]2O)C(=O)N1
- GTP (MNXM1103553; chebi:37565), C10H12N5O14P3, charge -4, SMILES NC1=NC2=C(N=CN2[C@@H]2O[C@H](COP(=O)([O-])OP(=O)([O-])OP(=O)([O-])[O-])[C@@H](O)[C@H]2O)C(=O)N1
- CTP (MNXM1103718; chebi:37563), C9H12N3O14P3, charge -4, SMILES NC1=NC(=O)N([C@@H]2O[C@H](COP(=O)([O-])OP(=O)([O-])OP(=O)([O-])[O-])[C@@H](O)[C@H]2O)C=C1
- ATP (MNXM3; chebi:30616), C10H12N5O13P3, charge -4, SMILES NC1=NC=NC2=C1N=CN2[C@@H]1O[C@H](COP(=O)([O-])OP(=O)([O-])OP(=O)([O-])[O-])[C@@H](O)[C@H]1O

The same reaction in each source database:
- BiGG BIOMASS_RNA (Biomass: RNA): 3.11683 Diphosphate + RNA component of biomass = 0.69466 ATP C10H12N5O13P3 + 0.86375 CTP C9H12N3O14P3 + 0.86375 GTP C10H12N5O14P3 + 0.69466 UTP C9H11N2O15P3
